Msi2: innate immunity interactions
Curated in InnateDB. Organism: Mus musculus.

- Rarg interacts with Msi2 (physical association; Msi2 dna). chromatin immunoprecipitation assay, embryo, PMID 25251699
- Sox2 interacts with Msi2 (physical association; Msi2 dna). chromatin immunoprecipitation assay, squamous epithelial cell, squamous cell carcinoma cell, PMID 24909994